Organism: Nitratidesulfovibrio vulgaris (strain ATCC 29579 / DSM 644 / CCUG 34227 / NCIMB 8303 / VKM B-1760 / Hildenborough) (Desulfovibrio vulgaris)

Sub-pathway: L-methionine from L-homocysteine (MetE route)
Step 1 of 1: 5-methyltetrahydropteroyltriglutamate--homocysteine methyltransferase, gene metE (DVU_3371), UniProt Q725Q3, EC 2.1.1.14
  5-methyltetrahydropteroyltri-L-glutamate + L-homocysteine = tetrahydropteroyltri-L-glutamate + L-methionine [RHEA:21196]
  Cofactors: Zn(2+)
  Function: Catalyzes the transfer of a methyl group from 5-methyltetrahydrofolate to homocysteine resulting in methionine formation.
  Evidence for the pathway: by sequence model

Pathway: L-methionine biosynthesis via de novo pathway (amino-acid biosynthesis) in Nitratidesulfovibrio vulgaris (strain ATCC 29579 / DSM 644 / CCUG 34227 / NCIMB 8303 / VKM B-1760 / Hildenborough) (Desulfovibrio vulgaris).
